DNA damage alters EGFR signaling and reprograms cellular response via Mre-11
DNA damage alters EGFR signaling and reprograms cellular response via Mre-11. Yael Volman, et al. Sci Rep. 2022;12:5760. PMC8986772, F5

Model effects of DNA damage and repair on EGFR signaling and cellular response. (A) Under homeostatic conditions binding of ligand to EGFR induces canonical signals supporting cell proliferation and survival. (B) Upon induction of DNA damage, the MRN complex is assembled around sites of DSBs leading to a decrease in Mig-6 expression and amplifies ligand-induced EGFR signaling. In turn, amplified EGFR signaling enhances DDR-induced p53 pathway and cell cycle arrest and facilitates DSBs rejoining. Images created using BioRender.
